Compound: 2-Hydroxypyridine
KEGG compound C02502
Also called: 2-Pyridone; 2-Pyridinol

Properties:
  Formula: C5H5NO
  Exact mass: 95.0371
  Mol weight: 95.10

Reactions:
  2-Hydroxypyridine + Reduced acceptor + Oxygen <=> 2,5-Dihydroxypyridine + Acceptor + H2O (R03206, EC 1.14.99.26)

Cross-references:
  CAS: 142-08-5
  PubChem: 5514
  ChEBI: 16540
  KNApSAcK: C00007405
  PDB-CCD: HRZ[PDBj] T5Y[PDBj]
  J-GLOBAL: J13.556I
